NAD/NADP Cofactor Biosynthesis in Methanococcus maripaludis
Subsystem of Richards2016 - Genome-scale metabolic reconstruction of Methanococcus maripaludis (iMR539) (BioModels BIOMD0000001099), a genome-scale metabolic model of Methanococcus maripaludis. It holds 9 reactions and 6 genes.

1. quinolinate synthase (rxn02988[c0]), EC 2.5.1.72
   Iminoaspartate + Glycerone-phosphate → H+ + 2 H2O + Phosphate + Quinolinate  (cytosol)
   Genes: MMP1242

2. Nicotinate-nucleotide:pyrophosphate phosphoribosyltransferase (rxn02402[c0]), EC 2.4.2.19
   2 H+ + Quinolinate + PRPP → CO2 + PPi + Nicotinate ribonucleotide  (cytosol)
   Genes: MMP0877

3. ATP:nicotinamide-nucleotide adenylyltransferase (rxn02155[c0]), EC 2.7.7.1, 2.7.7.18
   ATP + Nicotinate ribonucleotide → PPi + Deamido-NAD  (cytosol)

4. Deamino-NAD+:ammonia ligase (AMP-forming) (rxn00138[c0]), EC 6.3.1.5
   ATP + NH3 + Deamido-NAD → NAD + PPi + AMP  (cytosol)
   Genes: MMP1349

5. NAD kinase (dTTP) (rxn10060[c0]), EC 2.7.1.23
   NAD + TTP ⇌ NADP + dTDP  (cytosol)
   Genes: MMP1489

6. ADPribose ribophosphohydrolase (rxn00775[c0]), EC 3.6.1.13
   H2O + ADPribose → ribose-5-phosphate + AMP  (cytosol)
   Genes: MMP0339

7. ATP:nicotinamide-nucleotide adenylyltransferase (rxn00105[c0]), EC 2.7.7.1, 2.7.7.18
   ATP + Nicotinamide ribonucleotide ⇌ NAD + PPi  (cytosol)
   Genes: MMP1578

8. ATP:NAD+ 2'-phosphotransferase (rxn00077[c0]), EC 2.7.1.23
   NAD + ATP ⇌ NADP + ADP  (cytosol)
   Genes: MMP1489

9. Nicotinate D-ribonucleotide:pyrophosphate phosphoribosyltransferase (rxn01265[c0]), EC 2.4.2.11
   H+ + Niacin + PRPP → PPi + Nicotinate ribonucleotide  (cytosol)

Genes: MMP1242, MMP1489, MMP1349, MMP0339, MMP1578, MMP0877